MNXR97901: Endotoxin Synthesis (myristoyl transferase)

Reaction: myristoyl-[acyl-carrier protein] (MNXM728548) + KDO(2)-lipid IV(A) with laurate (MNXM731019) = alpha-Kdo-(2->4)-alpha-Kdo-(2->6)-lipid A (E. coli) (MNXM730505) + acyl carrier protein
Not balanced or not checked.
Compounds:
- myristoyl-[acyl-carrier protein] (MNXM728548; chebi:50651), C14H27OS*, charge 0, SMILES [*]SC(=O)CCCCCCCCCCCCC
- KDO(2)-lipid IV(A) with laurate (MNXM731019; biggM:kdo2lipid4L)
- alpha-Kdo-(2->4)-alpha-Kdo-(2->6)-lipid A (E. coli) (MNXM730505; chebi:58540), C110H196N2O39P2, charge -6, SMILES CCCCCCCCCCCCCC(=O)O[C@H](CCCCCCCCCCC)CC(=O)O[C@@H]1[C@@H](NC(=O)C[C@@H](CCCCCCCCCCC)OC(=O)CCCCCCCCCCC)[C@H](OC[C@H]2O[C@H](OP(=O)([O-])[O-])[C@H](NC(=O)C[C@H](O)CCCCCCCCCCC)[C@@H](OC(=O)C[C@H](O)CCCCCCCCCCC)[C@@H]2O)O[C@H](CO[C@]2(C(=O)[O-])C[C@@H](O[C@]3(C(=O)[O-])C[C@@H](O)[C@@H](O)[C@@H]([C@H](O)CO)O3)[C@@H](O)[C@@H]([C@H](O)CO)O2)[C@H]1OP(=O)([O-])[O-]
- acyl carrier protein (named as in the source reaction)
EC numbers: 2.3.1.243 (acyl-Kdo2-lipid IVA acyltransferase)

The same reaction in each source database:
- BiGG EDTXS2 (Endotoxin Synthesis (myristoyl transferase)): Acyl carrier protein + KDO(2)-lipid (A) = KDO(2)-lipid IV(A) with laurate + Myristoyl-ACP (n-C14:0ACP)
